Candidate Homo sapiens genes, from OCR of the figure and alias matching: B3GALNT1, SDHB, IRF6, SH2B2, PAEP

Caption: Affected metabolic pathways with involved differential proteins obtained from RDCSs in response to 0.5 × MIC of AMP (referring to KEGG, http://www.genome.jp/kegg/). (a) Glycometabolism and the amino acid metabolic pathway. (b) Peptidoglycan biosynthetic pathway. The downregulated and upregulated proteins are highlighted in red and blue, respectively. -P, -phosphate; -BP, -bisphosphate; G-3-P, glyceraldehyde 3-phosphate; DHAP, dihydroxyacetone phosphate; PEP, phosphoenolpyruvate, PAPS, 3′-phosphoadenosine-5′-phosphosulfate; APS, ammonium persulfate.
Paper: Proteomic analysis reveals that a global response is induced by subinhibitory concentrations of ampicillin. Lina Xiong, et al. Bioengineered. 2017;8(6):732-741. PMC5736336, F4
Pathway figure: Affected metabolic pathways with involved differential proteins obtained from RDCSs in response to 0.5 × MIC of AMP (referring to KEGG, http://www.genome.jp/kegg/)
